Organism: Homo sapiens
Category: Metabolite Pathway / Metabolic

Description:
Inositol phosphates are a group of molecules that are important for a number of cellular functions, such as cell growth, apoptosis, cell migration, endocytosis, and cell differentiation. Inositol phsosphates consist of an inositol (a sixfold alcohol of cyclohexane) phosphorylated at one or more positions. There are a number of different inositol phosphates found in mammals, distinguishable by the number and position of the phosphate groups. Inositol phosphate can be formed either as a product of phosphatidylinositol phosphate metabolism or from glucose 6-phosphate via the enzyme inositol-3-phosphate synthase 1. Conversion between the different types of inositol phosphates then occurs via a number of specific inositol phosphate kinases and phosphatases, which add (kinase) or remove (phosphatase) phosphate groups. The differing roles of the numerous inositol phosphates means that their metabolism must be tightly regulated. This is done via the localization and activation/deactivation of the various kinases and phosphatases, which can be found in the cytoplasm, nucleus or endoplasmic reticulum. The unphosphorylated inositol ring can be used to produce phosphoinositides through phosphatidylinositol phosphate metabolism.

Reactions and transport:
1. Myo-inositol 1-phosphate + Water => Phosphate + myo-Inositol; enzyme: Inositol monophosphatase 1 (IMPA1); in Cytosol
2. Glucose 6-phosphate => 1D-myo-Inositol 3-phosphate; enzyme: Inositol-3-phosphate synthase 1 (ISYNA1); EC 5.5.1.4; in Cytosol
3. 1D-myo-Inositol 3-phosphate + Water => Phosphate + myo-Inositol; enzyme: Inositol monophosphatase 1 (IMPA1); in Cytosol
4. Inositol 1,4,5-trisphosphate + Adenosine triphosphate => Inositol 1,3,4,5-tetraphosphate + Adenosine diphosphate; enzyme: Inositol polyphosphate multikinase (IPMK); EC 2.7.1.151; in Nucleus
5. Adenosine triphosphate + Inositol 1,3,4,5-tetraphosphate => Adenosine diphosphate + Inositol 1,3,4,5,6-pentakisphosphate; enzyme: Inositol polyphosphate multikinase (IPMK); EC 2.7.1.151; in Cytosol
6. Adenosine triphosphate + Inositol 1,3,4,5,6-pentakisphosphate => Myo-inositol hexakisphosphate + Adenosine diphosphate; enzyme: Inositol-pentakisphosphate 2-kinase (IPPK); EC 2.7.1.158; in Cytosol
7. Myo-inositol hexakisphosphate + Water => Phosphate + Inositol 1,3,4,5,6-pentakisphosphate; enzyme: Multiple inositol polyphosphate phosphatase 1 (MINPP1); in Cytosol
8. Adenosine diphosphate + Inositol 1,3,4,5,6-pentakisphosphate => Adenosine triphosphate + D-Myo-inositol 3,4,5,6-tetrakisphosphate; enzyme: Inositol-tetrakisphosphate 1-kinase (ITPK1); in Cytosol
9. Water + Inositol 1,3,4,5,6-pentakisphosphate => Phosphate + 1D-Myo-inositol 1,4,5,6-tetrakisphosphate; enzyme: Multiple inositol polyphosphate phosphatase 1 (MINPP1); in Endoplasmic Reticulum Membrane
10. 2 Adenosine triphosphate + 1D-Myo-inositol 1,4,5,6-tetrakisphosphate => 2 Adenosine diphosphate + Inositol 1,3,4,5,6-pentakisphosphate; enzyme: Inositol polyphosphate multikinase (IPMK); EC 2.7.1.151; in Cytosol
11. Adenosine triphosphate + Myo-inositol hexakisphosphate => Adenosine diphosphate + 5-Diphosphoinositol pentakisphosphate; enzyme: Inositol hexakisphosphate kinase 1 (IP6K1); EC 2.7.4.21; in Cytosol
12. Adenosine triphosphate + 5-Diphosphoinositol pentakisphosphate => Adenosine diphosphate + Bisdiphosphoinositol tetrakisphosphate; enzyme: Inositol hexakisphosphate and diphosphoinositol-pentakisphosphate kinase 1 (PPIP5K1); in Cytosol
13. Bisdiphosphoinositol tetrakisphosphate + Water => Phosphate + 5-Diphosphoinositol pentakisphosphate; enzyme: Diphosphoinositol polyphosphate phosphohydrolase 1 (NUDT3); in Cytosol
14. 5-Diphosphoinositol pentakisphosphate + Water => Phosphate + Myo-inositol hexakisphosphate; enzyme: Diphosphoinositol polyphosphate phosphohydrolase 1 (NUDT3); in Cytosol
15. Inositol 1,3,4,5-tetraphosphate + Water => Phosphate + Inositol 1,3,4-trisphosphate; enzyme: Phosphatidylinositol 4,5-bisphosphate 5-phosphatase A (INPP5J); EC 3.1.3.56; in Cytosol
16. Inositol 1,3,4-trisphosphate + Water => Phosphate + 1D-Myo-inositol 1,3-bisphosphate; enzyme: Type II inositol 3,4-bisphosphate 4-phosphatase (INPP4B); EC 3.1.3.66; in Cytosol
17. Inositol 1,3,4-trisphosphate + Adenosine triphosphate => Adenosine diphosphate + Inositol 1,3,4,5-tetraphosphate; enzyme: Inositol-tetrakisphosphate 1-kinase (ITPK1); in Cytosol
18. Water + Inositol 1,3,4,5-tetraphosphate => Inositol 1,4,5-trisphosphate + Phosphate; enzyme: Multiple inositol polyphosphate phosphatase 1 (MINPP1); in Endoplasmic Reticulum
19. Adenosine triphosphate + Inositol 1,4,5-trisphosphate => Adenosine diphosphate + Inositol 1,3,4,5-tetraphosphate; enzyme: Inositol-trisphosphate 3-kinase A (ITPKA); EC 2.7.1.127; in Cytosol
20. Inositol 1,4,5-trisphosphate + Water => Phosphate + 1D-Myo-inositol 1,4-bisphosphate; enzyme: Phosphatidylinositol 4,5-bisphosphate 5-phosphatase A (INPP5J); EC 3.1.3.56; in Cytosol
21. 1D-Myo-inositol 1,4-bisphosphate + Water => D-Myo-inositol 4-phosphate + Phosphoric acid; enzyme: Inositol polyphosphate 1-phosphatase (INPP1); EC 3.1.3.57; in Cytosol
22. D-Myo-inositol 4-phosphate + Water => Phosphate + myo-Inositol; enzyme: Inositol monophosphatase 1 (IMPA1); in Cytosol
23. Inositol 1,4,5-trisphosphate + 2 Adenosine triphosphate => 1D-Myo-inositol 1,4,5,6-tetrakisphosphate + 2 Adenosine diphosphate; enzyme: Inositol polyphosphate multikinase (IPMK); EC 2.7.1.151; in Nucleus
24. Adenosine triphosphate + Inositol 1,3,4-trisphosphate => 1D-Myo-inositol 1,3,4,6-tetrakisphosphate + Adenosine diphosphate; in Cytosol
25. 1D-Myo-inositol 1,3,4,6-tetrakisphosphate + Adenosine triphosphate => Adenosine diphosphate + Inositol 1,3,4,5,6-pentakisphosphate; enzyme: Inositol polyphosphate multikinase (IPMK); EC 2.7.1.151; in Cytosol
26. Inositol 1,3,4-trisphosphate + Water => 1D-Myo-inositol 3,4-bisphosphate + Phosphoric acid; enzyme: Inositol polyphosphate 1-phosphatase (INPP1); EC 3.1.3.57; in Cytosol
27. 1D-Myo-inositol 3,4-bisphosphate + Water => Phosphate + 1D-myo-Inositol 3-phosphate; enzyme: Type I inositol 3,4-bisphosphate 4-phosphatase (INPP4A); EC 3.1.3.66; in Cytosol

Linked pathways:
Pentose Phosphate Pathway (SMP0000031) via Glucose 6-phosphate; Galactose Metabolism (SMP0000043) via Glucose 6-phosphate; Starch and Sucrose Metabolism (SMP0000058) via Glucose 6-phosphate; Phosphatidylinositol Phosphate Metabolism (SMP0000463) via Inositol 1,4,5-trisphosphate, myo-Inositol

Proteins:
Phosphatidylinositol 4,5-bisphosphate 5-phosphatase A (INPP5J, Q15735); Inositol polyphosphate 1-phosphatase (INPP1, P49441); Inositol-tetrakisphosphate 1-kinase (ITPK1, Q13572); Multiple inositol polyphosphate phosphatase 1 (MINPP1, Q9UNW1); Inositol polyphosphate multikinase (IPMK, Q8NFU5); Diphosphoinositol polyphosphate phosphohydrolase 1 (NUDT3, O95989); Type II inositol 3,4-bisphosphate 4-phosphatase (INPP4B, O15327); Inositol monophosphatase 1 (IMPA1, P29218); Inositol-trisphosphate 3-kinase A (ITPKA, P23677); Inositol-3-phosphate synthase 1 (ISYNA1, Q9NPH2); Type I inositol 3,4-bisphosphate 4-phosphatase (INPP4A, Q96PE3); Inositol hexakisphosphate and diphosphoinositol-pentakisphosphate kinase 1 (PPIP5K1, Q6PFW1); Inositol hexakisphosphate kinase 1 (IP6K1, Q92551); Inositol-pentakisphosphate 2-kinase (IPPK, Q9H8X2)

Metabolites:
1D-Myo-inositol 1,3,4,6-tetrakisphosphate; 1D-Myo-inositol 1,3-bisphosphate; 1D-Myo-inositol 1,4,5,6-tetrakisphosphate; 1D-Myo-inositol 1,4-bisphosphate; 1D-Myo-inositol 3,4-bisphosphate; 1D-myo-Inositol 3-phosphate; 5-Diphosphoinositol pentakisphosphate; Adenosine diphosphate; Adenosine triphosphate; Bisdiphosphoinositol tetrakisphosphate; D-Myo-inositol 3,4,5,6-tetrakisphosphate; D-Myo-inositol 4-phosphate; Glucose 6-phosphate; Inositol 1,3,4,5,6-pentakisphosphate; Inositol 1,3,4,5-tetraphosphate; Inositol 1,3,4-trisphosphate; Inositol 1,4,5-trisphosphate; Myo-inositol 1-phosphate; Myo-inositol hexakisphosphate; Phosphate; Phosphoric acid; Water; myo-Inositol

References:
PMID 11493657, PMID 15740635, PMID 9822604, PMID 14702039, PMID 14574404, PMID 12825070, PMID 9205841

Pathway: Inositol Phosphate Metabolism (SMP0000462, PW000156)